Reaction: Phosphatidylethanolamine(14:0/16:1(9Z)) + CoA = (9Z)-hexadecenoyl-CoA + 1-tetradecanoyl-sn-glycero-3-phosphoethanolamine
Not balanced or not checked.
Compounds:
- Phosphatidylethanolamine(14:0/16:1(9Z)) (MNXM1093836; biggM:pe1401619Z)
- CoA (MNXM727276; chebi:57287), C21H32N7O16P3S, charge -4, SMILES CC(C)(COP(=O)([O-])OP(=O)([O-])OC[C@H]1O[C@@H](N2C=NC3=C2N=CN=C3N)[C@H](O)[C@@H]1OP(=O)([O-])[O-])[C@@H](O)C(=O)NCCC(=O)NCCS
- (9Z)-hexadecenoyl-CoA (MNXM1364251; chebi:61540), C37H60N7O17P3S, charge -4, SMILES CCCCCC/C=C\CCCCCCCC(=O)SCCNC(=O)CCNC(=O)[C@H](O)C(C)(C)COP(=O)([O-])OP(=O)([O-])OC[C@H]1O[C@@H](N2C=NC3=C2N=CN=C3N)[C@H](O)[C@@H]1OP(=O)([O-])[O-]
- 1-tetradecanoyl-sn-glycero-3-phosphoethanolamine (MNXM1369092; chebi:84299), C19H40NO7P, charge 0, SMILES CCCCCCCCCCCCCC(=O)OC[C@@H](O)COP(=O)([O-])OCC[NH3+]

The same reaction in each source database:
- BiGG: Coenzyme A + Phosphatidylethanolamine(14:0/16:1(9Z)) = Hexadecenoyl-CoA (n-C16:1CoA) + 1-Acyl-sn-glycero-3-phosphoethanolamine (n-C14:0)

Names: 2-lysophosphatidylethanolamine O-acyl transferase (14:0/16:1(9Z))

Source identifiers: BiGG LPEAT_MYRS_HDE_sn2_c
MetaNetX MNXR159398
